Organism: Pseudomonas aeruginosa PAO1
Location: Periplasmic
General function: transport
Specific function: transporter activity

Gene Ontology
Function: transporter activity
Process: transport

Protein: probable binding protein component of ABC sugar transporter (PA3190); also called gltB